Reaction: NADH (MNXM10) + cucurbitacin (MNXM4537) = 23,24-dihydrocucurbitacin (MNXM4306) + NAD(+) (MNXM8)
Not balanced or not checked.

The same reaction in each source database:
- ModelSEED: NAD + 23,24-Dihydrocucurbitacin = NADH + H+ + Cucurbitacin

Names: 23,24-dihydrocucurbitacin:NAD+ delta23-oxidoreductase; R03763; cucurbitacin Delta(23)-reductase
EC numbers: 1.3.1.5 (cucurbitacin Delta(23)-reductase)
Source identifiers: ModelSEED rxn02670
MetaNetX MNXR134384
